Downregulation of SMAD2/3:SMAD4 transcriptional activity

Organism: Homo sapiens
Source: Reactome R-HSA-2173795; GO: negative regulation of transcription by RNA polymerase II (GO:0000122)

Parent pathway: Transcriptional activity of SMAD2/SMAD3:SMAD4 heterotrimer

Transcriptional activity of SMAD2/3:SMAD4 heterotrimer can be inhibited by formation of a complex with SKI or SKIL (SNO), where SKI or SKIL recruit NCOR and possibly other transcriptional repressors to SMAD-binding promoter elements (Sun et al. 1999, Luo et al. 1999, Strochein et al. 1999). Higher levels of phosphorylated SMAD2 and SMAD3, however, may target SKI and SKIL for degradation (Strochein et al. 1999, Sun et al. 1999 PNAS, Bonni et al. 2001) through recruitment of SMURF2 (Bonni et al. 2001) or RNF111 i.e. Arkadia (Levy et al. 2007) ubiquitin ligases to SKI/SKIL by SMAD2/3. Therefore,the ratio of SMAD2/3 and SKI/SKIL determines the outcome: inhibition of SMAD2/3:SMAD4-mediated transcription or degradation of SKI/SKIL. SKI and SKIL are overexpressed in various cancer types and their oncogenic effect is connected with their ability to inhibit signaling by TGF-beta receptor complex.
SMAD4 can be monoubiquitinated by a nuclear ubiquitin ligase TRIM33 (Ecto, Ectodermin, Tif1-gamma). Monoubiquitination of SMAD4 disrupts SMAD2/3:SMAD4 heterotrimers and leads to SMAD4 translocation to the cytosol. In the cytosol, SMAD4 can be deubiquitinated by USP9X (FAM), reversing TRIM33-mediated negative regulation (Dupont et al. 2009).
Phosphorylation of the linker region of SMAD2 and SMAD3 by CDK8 or CDK9 primes SMAD2/3:SMAD4 complex for ubiquitination by NEDD4L and SMURF ubiquitin ligases. NEDD4L ubiquitinates SMAD2/3 and targets SMAD2/3:SMAD4 heterotrimer for degradation (Gao et al. 2009). SMURF2 monoubiquitinates SMAD2/3, leading to disruption of SMAD2/3:SMAD4 complexes (Tang et al. 2011).
Transcriptional repressors TGIF1 and TGIF2 bind SMAD2/3:SMAD4 complexes and inhibit SMAD-mediated transcription by recruitment of histone deacetylase HDAC1 to SMAD-binding promoter elements (Wotton et al. 1999, Melhuish et al. 2001).
PARP1 can attach poly ADP-ribosyl chains to SMAD3 and SMAD4 within SMAD2/3:SMAD4 heterotrimers. PARylated SMAD2/3:SMAD4 complexes are unable to bind SMAD-binding DNA elements (SBEs) (Lonn et al. 2010).
Phosphorylated SMAD2 and SMAD3 can be dephosphorylated by PPM1A protein phosphatase, leading to dissociation of SMAD2/3 complexes and translocation of unphosphorylated SMAD2/3 to the cytosol (Lin et al. 2006).
Evidence (PubMed): 10485843, 17591695, 19135894, 19917253, 10535941, 21095583, 11389444, 16751101, 10199400, 10549282, 22045334, 11427533, 10531062

Steps, following the curated links (steps without a link are placed after those that make their inputs):

Step 1. SKI/SKIL binds SMAD complex, suppressing TGF-beta signaling
SKI and SKIL (SNO) are able to recruit NCOR and possibly other transcriptional repressors to SMAD2/3:SMAD4 complex, inhibiting SMAD2/3:SMAD4-mediated transcription (Sun et al. 1999, Luo et al. 1999, Strochein et al. 1999). Experimental findings suggest that SMAD2 and SMAD3 may target SKI and SKIL for degradation (Strochein et al. 1999, Sun et al. 1999 PNAS, Bonni et al. 2001), and that the ratio of SMAD2/3 and SKI/SKIL determines the outcome (inhibition of SMAD2/3:SMAD4-mediated transcription or degradation of SKI/SKIL). SKI and SKIL are overexpressed in various cancer types and their oncogenic effect is connected with their ability to inhibit signaling by TGF-beta receptor complex.
Inputs: p-2S-SMAD2,3:SMAD4 + SKI/SKIL + NCOR1, NCOR2
Outputs: p-2S-SMAD2,3:SMAD4:SKI/SKIL:NCOR
Takes place in: nucleoplasm
Where:
  p-2S-SMAD2,3:SMAD4 = any of p-2S-SMAD3:p-2S-SMAD3:SMAD4, p-2S-SMAD2:p-2S-SMAD2:SMAD4, p-2S-SMAD2:p-2S-SMAD3:SMAD4
  p-2S-SMAD3:p-2S-SMAD3:SMAD4 = complex of SMAD4, 2 p-2S-SMAD3
  p-2S-SMAD3: with O-phospho-L-serine at 423, O-phospho-L-serine at 425
  p-2S-SMAD2:p-2S-SMAD2:SMAD4 = complex of SMAD4, 2 p-2S-SMAD2
  p-2S-SMAD2: with O-phospho-L-serine at 465, O-phospho-L-serine at 467
  p-2S-SMAD2:p-2S-SMAD3:SMAD4 = complex of SMAD4, p-2S-SMAD2, p-2S-SMAD3
  SKI/SKIL = any of SKI, SKIL
  NCOR1, NCOR2 = any of NCOR1, NCOR2
  p-2S-SMAD2,3:SMAD4:SKI/SKIL:NCOR = complex of p-2S-SMAD2,3:SMAD4, SKI/SKIL, NCOR1, NCOR2
Evidence (PubMed): 10485843, 10549282, 10535941, 11389444, 10531062
Follows, from another pathway: The SMAD2/3:SMAD4 complex transfers to the nucleus (in Signaling by NODAL)
Followed by: step 2

Step 2. SMAD2/3 activation induces binding of RNF111/SMURF2 to SKI/SKIL
After phosphorylated SMAD2/3 accumulate in the nucleus in response to TGF-beta stimulation, E3 ubiqutin ligases RNF111 (Arkadia) (Levy et al. 2007) and SMURF2 (Bonni et al. 2001) bind SKI/SKIL in complex with SMAD2/3:SMAD4 heterotrimer. The role of RNF111 was inferred from experiments that used recombinant mouse RNF111 and endogenous human SMADs and SKI/SKIL (Levy et al. 2007). The role of SMURF2 was inferred from experiments involving human proteins only (Bonni et al. 2001).
Inputs: p-2S-SMAD2,3:SMAD4:SKI/SKIL:NCOR + RNF111/SMURF2
Outputs: p-2S-SMAD2,3:SMAD4:SKI/SKIL:NCOR:RNF111/SMURF2
Takes place in: nucleoplasm
Where:
  RNF111/SMURF2 = any of SMURF2, RNF111
  p-2S-SMAD2,3:SMAD4:SKI/SKIL:NCOR:RNF111/SMURF2 = complex of p-2S-SMAD2,3:SMAD4:SKI/SKIL:NCOR, RNF111/SMURF2
Evidence (PubMed): 17591695, 11389444
Followed by: step 3

Step 3. Ubiquitination of SKI/SKIL by RNF111/SMURF2
E3 ubiqutin ligases RNF111 (Arkadia) (Levy et al. 2007, Nagano et al. 2007) and SMURF2 (Bonni et al. 2001) ubiquitinate SKI/SKIL transcriptional repressors bound to activated SMAD2/3. The role of RNF111 was inferred from experiments that used recombinant mouse RNF111 and endogenous human SMADs and SKI/SKIL. The role of SMURF2 was inferred from experiments involving human proteins only.
Inputs: Ubiquitin + p-2S-SMAD2,3:SMAD4:SKI/SKIL:NCOR:RNF111/SMURF2
Outputs: p-2S-SMAD2,3:SMAD4 + Ub-SKI/Ub-SKIL + NCOR1, NCOR2 + RNF111/SMURF2
Takes place in: nucleoplasm
Catalyst: p-2S-SMAD2,3:SMAD4:SKI/SKIL:NCOR:RNF111/SMURF2, ubiquitin-protein transferase activity (active unit: RNF111/SMURF2) (EC 6.3.2.19)
Where:
  Ubiquitin = any of RPS27A(1-76), UBA52(1-76), UBB(1-76), UBB(77-152), UBB(153-228), UBC(1-76), UBC(77-152), UBC(153-228), UBC(229-304), UBC(305-380), UBC(381-456), UBC(457-532), UBC(533-608), UBC(609-684)
  Ub-SKI/Ub-SKIL = complex of Ubiquitin, SKI/SKIL
Evidence (PubMed): 17591695, 11389444, 17510063
Followed by: step 15

Step 4. TRIM33 (Ectodermin) binds SMAD heterotrimer in the nucleus
E3 ubiquitin protein ligase TRIM33 (also known as Ecto, Ectodermin or Tif1-gamma) binds to the SMAD heterotrimer, composed of SMAD4 and two phosphorylated R-SMADs (SMAD2 and/or SMAD3), in the nucleus (Dupont et al. 2009, Dupont et al. 2005, He et al. 2006).
Inputs: p-2S-SMAD2,3:SMAD4 + TRIM33
Outputs: p-SMAD2,3:SMAD4:TRIM33
Takes place in: nucleoplasm
Where:
  p-SMAD2,3:SMAD4:TRIM33 = complex of p-2S-SMAD2,3:SMAD4, TRIM33
Evidence (PubMed): 15820681, 19135894, 16751102
Follows, from another pathway: The SMAD2/3:SMAD4 complex transfers to the nucleus (in Signaling by NODAL)
Followed by: step 5

Step 5. TRIM33 monoubiquitinates SMAD4
TRIM33 (also known as Ecto, Ectodermin or Tif1-gamma) monoubiquitinates nuclear SMAD4 on lysine residue K519. This leads to disruption of heterotrimeric complexes composed of SMAD4 and two phosphorylated R-SMADs (SMAD2 and/or SMAD3). TRIM33 inhibits SMAD activity without affecting steady state levels of SMAD4 (Dupont et al. 2009, Dupont et al. 2005).
Inputs: p-SMAD2,3:SMAD4:TRIM33 + 3 Ubiquitin
Outputs: 3 Ub-SMAD4 + TRIM33 + 3 Phospho-R-SMAD
Takes place in: nucleoplasm
Catalyst: p-SMAD2,3:SMAD4:TRIM33, ubiquitin-protein transferase activity (active unit: TRIM33) (EC 6.3.2.19)
Where:
  Ub-SMAD4: with ubiquitinylated lysine
  Phospho-R-SMAD = any of p-2S-SMAD2, p-2S-SMAD3
Evidence (PubMed): 15820681, 19135894
Followed by: step 6

Step 6. Ubiquitinated SMAD4 translocates from the nucleus to the cytosol
SMAD4 monoubiquitinated by TRIM33 translocates from the nucleus to the cytosol (Dupont et al. 2009, Dupont et al. 2005).
Inputs: Ub-SMAD4 [nucleoplasm]
Outputs: Ub-SMAD4 [cytosol]
Evidence (PubMed): 15820681, 19135894
Followed by: step 7

Step 7. USP9X (FAM) binds to ubiquitinated SMAD4
In the cytosol, a ubiquitin hydrolase USP9X (FAM) binds to ubiquitinated SMAD4 (Dupont et al. 2009).
Inputs: Ub-SMAD4 + USP9X
Outputs: Ub-SMAD4:USP9X
Takes place in: cytosol
Where:
  Ub-SMAD4:USP9X = complex of Ub-SMAD4, USP9X
Evidence (PubMed): 19135894
Followed by: step 8

Step 8. USP9X (FAM) deubiquitinates SMAD4
USP9X (FAM) deubiquitinates SMAD4, thereby opposing the negative regulatory activity of TRIM33 (Ectodermin) (Dupont et al. 2009).
Inputs: Ub-SMAD4:USP9X + H2O
Outputs: USP9X + SMAD4 + ubiquitin
Takes place in: cytosol
Catalyst: Ub-SMAD4:USP9X, cysteine-type deubiquitinase activity (active unit: USP9X) (EC 3.4.19.12)
Where:
  ubiquitin = any of RPS27A(1-76), UBA52(1-76), UBB(1-76), UBB(77-152), UBB(153-228), UBC(1-76), UBC(77-152), UBC(153-228), UBC(229-304), UBC(305-380), UBC(381-456), UBC(457-532), UBC(533-608), UBC(609-684)
Evidence (PubMed): 19135894

Step 9. PPM1A protein phosphatase binds phosphorylated SMAD2/3
PPM1A protein phosphatase binds phosphorylated SMAD2 and SMAD3 in the nucleus.
Inputs: p-2S-SMAD2,3:SMAD4 + PPM1A
Outputs: p-2S-SMAD2,3:SMAD4:PPM1A
Takes place in: nucleoplasm
Where:
  p-2S-SMAD2,3:SMAD4:PPM1A = complex of p-2S-SMAD2,3:SMAD4, PPM1A
Evidence (PubMed): 16751101
Follows, from another pathway: The SMAD2/3:SMAD4 complex transfers to the nucleus (in Signaling by NODAL)
Followed by: step 10

Step 10. PPM1A dephosphorylates nuclear SMAD2/3
In the nucleus, protein type 2C phosphatase, PPM1A, dephosphorylates SMAD2 and SMAD3, resulting in dissociation of SMAD2/3:SMAD4 heterotrimeric complexes.
Inputs: p-2S-SMAD2,3:SMAD4:PPM1A + 2 H2O
Outputs: PPM1A + 3 SMAD4 + 2 Pi + 3 SMAD2,3
Takes place in: nucleoplasm
Catalyst: p-2S-SMAD2,3:SMAD4:PPM1A, protein serine/threonine phosphatase activity (active unit: PPM1A) (EC 3.1.3.16)
Where:
  SMAD2,3 = any of SMAD3, SMAD2
Evidence (PubMed): 16751101
Followed by: step 11

Step 11. Dephosphorylated SMAD2/3 translocates to the cytosol
After dephosphorylation by PPM1A, SMAD2 and SMAD3 translocate to the cytosol.
Inputs: SMAD2,3 [nucleoplasm]
Outputs: SMAD2,3 [cytosol]
Evidence (PubMed): 16751101

Step 12. MAPK1 and MAPK3 phosphorylate SMAD2 and SMAD3
MAPK1 (ERK2) and MAPK3 (ERK1) phosphorylate SMAD2 and SMAD3 on conserved residues in the linker region, which connects the DNA-binding domain and the transcriptional activation domain. ERK-mediated phosphorylation leads to cytosolic retention of SMAD2 and SMAD3 and inhibits TGF-beta signaling (Kretzschmar et al. 1999). Potential ERK phosphorylation residues in SMAD2 are T220, S245, S250 and S255, and in SMAD3 they are T179, S213, S204 and S208 (Kretzschmar et al. 1999). The residue S250 in SMAD2 was shown to be phosphorylated by ERKs in several studies (Rostam et al. 2016, Talati et al. 2018). The corresponding site in SMAD3 is residue S208, and it was shown to be the most prominent ERK phosphorylation site (Matsuura et al. 2005). Only these two sites have been annotated as targets of ERK-mediated phosphorylation. Additional sites will be annotated as more information becomes available.
In addition to inhibitory phosphorylation of SMAD2 and SMAD3 by ERKs, an activating phosphorylation of SMAD2 on S8 by MAPK3 has also been reported (Funaba et al. 2002).
Inputs: 2 ATP + SMAD2,3
Outputs: p-S250-SMAD2,p-S208-SMAD3 + 2 ADP
Takes place in: cytosol
Catalyst: p-ERK dimer, protein serine/threonine kinase activity (EC 2.7.11.-)
Where:
  p-S250-SMAD2,p-S208-SMAD3 = any of p-S208-SMAD3, p-S250-SMAD2
  p-S208-SMAD3: with O-phospho-L-serine at 208
  p-S250-SMAD2: with O-phospho-L-serine at 250
  p-ERK dimer = any of phospho-ERK-1 dimer, p-T185,Y187 MAPK1 dimer
  phospho-ERK-1 dimer = complex of 2 p-T202,Y204-MAPK3
  p-T202,Y204-MAPK3: with O-phospho-L-threonine at 202, O4'-phospho-L-tyrosine at 204
  p-T185,Y187 MAPK1 dimer = complex of 2 p-T185,Y187-MAPK1
  p-T185,Y187-MAPK1: with O-phospho-L-threonine at 185, O4'-phospho-L-tyrosine at 187
Evidence (PubMed): 10197981, 16156666, 12193595, 29577978, 27153775
Follows, from another pathway: JAK1-activated RAF1 phosphorylates MAPKs (in IFNG signaling activates MAPKs)

Step 13. PARP1 binds SMAD2/3:SMAD4 heterotrimer
PARP1 (poly [ADP-ribose] polymerase 1) binds SMAD2/3:SMAD4 heterotrimers associated with DNA SMAD-binding elements (SBEs).
Inputs: p-2S-SMAD2,3:SMAD4 + PARP1
Outputs: p-2S-SMAD2,3:SMAD4:PARP1
Takes place in: nucleoplasm
Where:
  p-2S-SMAD2,3:SMAD4:PARP1 = complex of p-2S-SMAD2,3:SMAD4, PARP1
Evidence (PubMed): 21095583
Follows, from another pathway: The SMAD2/3:SMAD4 complex transfers to the nucleus (in Signaling by NODAL)
Followed by: step 14

Step 14. PARP1 ADP-ribosylates SMAD3 and SMAD4
PARP1 ADP-ribosylates SMAD3 and SMAD4 in SMAD2/3:SMAD4 heterotrimer. ADP-ribosyl group is attached to glutamic acid residues E50 and E52 of SMAD3 and unknown amino acid residues of SMAD4. ADP-ribose monomer attached to SMAD3 and SMAD4 is subsequently extended to poly (ADP-ribosyl) chains (i.e. PAR chains) by PARP1, which is not shown here. ADP-ribosylation (PARylation) of SMAD3 and SMAD4 by PARP1 inhibits binding of SMAD2/3:SMAD4 heterotrimers to SMAD binding elements (SBEs) in promoters of SMAD-target genes.
Inputs: NAD + p-2S-SMAD2,3:SMAD4:PARP1
Outputs: NAM + PAR-SMAD2,3:PAR-SMAD4 + PARP1
Takes place in: nucleoplasm
Catalyst: p-2S-SMAD2,3:SMAD4:PARP1, NAD+ poly-ADP-ribosyltransferase activity (active unit: PARP1) (EC 2.4.2.30)
Where:
  NAM = nicotinamide
  PAR-SMAD2,3:PAR-SMAD4 = any of PAR-SMAD3:PAR-SMAD3:PAR-SMAD4, p-2S-SMAD2:PAR-SMAD3:PAR-SMAD4, p-2S-SMAD2:p-2S-SMAD2:PAR-SMAD4
  PAR-SMAD3:PAR-SMAD3:PAR-SMAD4 = complex of 2 PAR,p-2S-SMAD3, PAR-SMAD4
  PAR,p-2S-SMAD3: with O-phospho-L-serine at 423, O-phospho-L-serine at 425, L-glutamyl-5-poly(ADP-ribose) at 50, L-glutamyl-5-poly(ADP-ribose) at 52
  PAR-SMAD4: with adenosine diphosphoribosyl (ADP-ribosyl) modified residue
  p-2S-SMAD2:PAR-SMAD3:PAR-SMAD4 = complex of PAR,p-2S-SMAD3, p-2S-SMAD2, PAR-SMAD4
  p-2S-SMAD2:p-2S-SMAD2:PAR-SMAD4 = complex of 2 p-2S-SMAD2, PAR-SMAD4
Evidence (PubMed): 21095583

Step 15. Degradation of ubiquitinated SKI/SKIL (degradation)
SKI/SKIL ubiquitinated by RNF111 (Levy et al. 2007, Nagano et al. 2007) or SMURF2 (Bonni et al. 2001) are degraded in a proteasome dependent way, enabling transcription of SMAD2/3:SMAD4 target genes.
Inputs: Ub-SKI/Ub-SKIL
Takes place in: nucleoplasm
Evidence (PubMed): 17591695, 11389444, 17510063

Step 16. TGIF recruits HDAC1 to SMAD2/3:SMAD4 heterotrimer
Transcriptional repressors TGIF1 and TGIF2 bind SMAD2/3:SMAD4 heterotrimer through interaction with SMAD2 and/or SMAD3. TGIF1 and TGIF2 recruit hystone deacetylase HDAC1 to SMAD2/3:SMAD4 heterotrimer.
Inputs: TGIF + p-2S-SMAD2,3:SMAD4 + HDAC1
Outputs: p-2S-SMAD2/3:SMAD4:TGIF:HDAC1
Takes place in: nucleoplasm
Where:
  TGIF = any of TGIF1, TGIF2
  p-2S-SMAD2/3:SMAD4:TGIF:HDAC1 = complex of TGIF, p-2S-SMAD2,3:SMAD4, HDAC1
Evidence (PubMed): 11427533, 10199400
Follows, from another pathway: The SMAD2/3:SMAD4 complex transfers to the nucleus (in Signaling by NODAL)
Leads on, in another pathway, to: WWTR1:SMAD stimulates transcription of SERPINE1 while TGIF:SMAD and SMAD7 inhibit it (in SMAD2/SMAD3:SMAD4 heterotrimer regulates transcription)

Step 17. Ubiquitin-dependent degradation of the SMAD complex terminates TGF-beta signaling (degradation)
The nuclear R-SMAD:Co-SMAD complex recruits ubiquitin conjugating enzymes, such as UBE2D1 and UBE2D3, that ubiquitinate the complex and eventually lead to its proteasomal degradation. This provides an end point to the signaling pathway.
Inputs: p-2S-SMAD2,3:SMAD4
Takes place in: nucleoplasm
Catalyst: Nuclear ubiquitin ligase, ubiquitin-protein transferase activity
Where:
  Nuclear ubiquitin ligase = any of UBE2D1, UBE2D3
Evidence (PubMed): 10587642, 10587654
Follows, from another pathway: The SMAD2/3:SMAD4 complex transfers to the nucleus (in Signaling by NODAL)

Step 18. WWTR1:p-2S-SMAD2,3:SMAD4 binds SMAD7 gene promoter
Chromatin immunoprecipitation (ChIP) confirmed binding of both WWTR1 and SMAD2,3:SMAD4 complex to the promoter of SMAD7 gene in response to TGF-beta stimulation (Varelas et al. 2008).
Inputs: SMAD7 gene + WWTR1:p-2S-SMAD2,3:SMAD4
Outputs: WWTR1:p-2S-SMAD2,3:SMAD4:SMAD7 gene
Takes place in: nucleoplasm
Where:
  WWTR1:p-2S-SMAD2,3:SMAD4 = complex of p-2S-SMAD2,3:SMAD4, WWTR1
  WWTR1:p-2S-SMAD2,3:SMAD4:SMAD7 gene = complex of SMAD7 gene, WWTR1:p-2S-SMAD2,3:SMAD4
Evidence (PubMed): 18568018
Follows, from another pathway: WWTR1:SMAD translocates to the nucleus (in SMAD2/SMAD3:SMAD4 heterotrimer regulates transcription)
Followed by: step 20

Step 19. ATP1B4 binds SNW1
In fish, amphibian and avian species, ATP1B4 (aka X,K-ATPase subunit beta-m) functions as a subunit of Na/K-ATPase, located in the plasma membrane. In mammals, this functionality is lost and ATP1B4 accumulates on the nuclear envelope where it can interact with SNW domain-containing protein 1 (SNW1 aka Ski-interacting protein, SKIP), a transcriptional regulator. This ATP1B4:SNW1 complex is able to modulate TGF-beta-mediated transcription by increasing mRNA levels of SMAD7, an inhibitor of TGF-beta signalling (Pestov et al. 2007).
Inputs: SNW1 [nucleoplasm] + ATP1B4 [nuclear envelope]
Outputs: ATP1B4:SNW1 [nucleoplasm]
Where:
  ATP1B4:SNW1 = complex of SNW1, ATP1B4
Evidence (PubMed): 17592128
Followed by: step 20

Step 20. WWTR1:SMAD stimulates transcription of SMAD7
Knocking down WWTR1 (TAZ) expression by siRNA treatment inhibits TGF-beta-dependent transcription of SMAD7 in human hepatocellular carcinoma cell line Hep G2. Chromatin immunoprecipitation (ChIP) confirmed binding of both WWTR1 and SMAD2/3 to the promoter of SMAD7 gene in response to TGF-beta stimulation (Varelas et al. 2008).
In fish, amphibian and avian species, ATP1B4 (aka X,K ATPase subunit beta m) functions as a subunit of Na/K ATPase, located in the plasma membrane. In mammals, this functionality is lost and ATP1B4 accumulates on the nuclear envelope where it can interact with SNW domain containing protein 1 (SNW1 aka Ski interacting protein, SKIP), a transcriptional regulator. This ATP1B4:SNW1 complex is able to modulate TGF beta mediated transcription by increasing mRNA levels of SMAD7, an inhibitor of TGF beta signalling (Pestov et al. 2007).
Inputs: SMAD7 gene
Outputs: SMAD7
Takes place in: nucleoplasm
Activated by: ATP1B4:SNW1 | WWTR1:p-2S-SMAD2,3:SMAD4:SMAD7 gene (active unit: WWTR1:p-2S-SMAD2,3:SMAD4)
Evidence (PubMed): 18568018, 17592128
Followed by: step 27
Leads on, in another pathway, to: RNF111 binds SMAD7 (in SMAD2/SMAD3:SMAD4 heterotrimer regulates transcription); NEDD4L ubiquitin ligase binds SMAD7 (in Downregulation of TGF-beta receptor signaling); I-SMAD competes with SMAD2/3 for type I receptor (TGFBR1) (in Downregulation of TGF-beta receptor signaling); SMAD7 binds to SMURF1 (in Downregulation of TGF-beta receptor signaling); SMAD7 binds to SMURF2 (in Downregulation of TGF-beta receptor signaling)

Step 21. NEDD4L binds phosphorylated linker region of SMAD2/3
Phosphorylation of the linker region of SMAD2 and SMAD3 by CDK8 or CDK9 creates a docking site for E3-ubiquitin ligase NEDD4L.
Inputs: p-T,2S-SMAD2,3:SMAD4 + NEDD4L
Outputs: p-T-2S-SMAD2,3:SMAD4:NEDDL4
Takes place in: nucleoplasm
Where:
  p-T,2S-SMAD2,3:SMAD4 = any of p-T,2S-SMAD2:p-T,2S-SMAD2:SMAD4, p-T,2S-SMAD2:p-T,2S-SMAD3:SMAD4, p-T,2S-SMAD3:p-T,2S-SMAD3:SMAD4
  p-T,2S-SMAD2:p-T,2S-SMAD2:SMAD4 = complex of SMAD4, 2 p-T,2S-SMAD2
  p-T,2S-SMAD2: with O-phospho-L-serine at 465, O-phospho-L-serine at 467, O-phospho-L-threonine at 220
  p-T,2S-SMAD2:p-T,2S-SMAD3:SMAD4 = complex of SMAD4, p-T179,S423,S425-SMAD3, p-T,2S-SMAD2
  p-T179,S423,S425-SMAD3: with O-phospho-L-serine at 423, O-phospho-L-serine at 425, O-phospho-L-threonine at 179
  p-T,2S-SMAD3:p-T,2S-SMAD3:SMAD4 = complex of SMAD4, 2 p-T179,S423,S425-SMAD3
  p-T-2S-SMAD2,3:SMAD4:NEDDL4 = complex of p-T,2S-SMAD2,3:SMAD4, NEDD4L
Evidence (PubMed): 19917253
Follows, from another pathway: Phosphorylation of SMAD2 and SMAD3 linker regions by CDK8 or CDK9 (in SMAD2/SMAD3:SMAD4 heterotrimer regulates transcription)
Followed by: step 22

Step 22. NEDD4L ubiquitinates SMAD2/3
NEDD4L ubiquitinates nuclear SMAD2 and SMAD3 phosphorylated at the linker region by CDK8 or CDK9, targeting SMAD2 and SMAD3 for degradation.
Inputs: p-T-2S-SMAD2,3:SMAD4:NEDDL4 + 2 Ubiquitin
Outputs: Ub-p-T-2S-SMAD2,3:SMAD4 + NEDD4L
Takes place in: nucleoplasm
Where:
  Ub-p-T-2S-SMAD2,3:SMAD4 = complex of p-T,2S-SMAD2,3:SMAD4, 2 Ubiquitin
Evidence (PubMed): 19917253
Followed by: step 23

Step 23. Degradation of SMAD2/3:SMAD4 complex (degradation)
NEDD4L-mediated ubiquitination of SMAD2/3 triggers degradation and ends transcriptional activity of SMAD2/3:SMAD4 complex.
Inputs: Ub-p-T-2S-SMAD2,3:SMAD4
Takes place in: nucleoplasm
Evidence (PubMed): 19917253

Step 24. SMURF2 binds SMAD3 phosphorylated in the linker region
SMURF2 binds SMAD2/3:SMAD4 heterotrimer through ineraction with SMAD3. Phosphorylation of threonine T179 in the linker region of SMAD3 is critical for SMURF2 binding. SMURF2 also interacts with SMAD2 phosphorylated in the linker region.
Inputs: p-T,2S-SMAD2,3:SMAD4 + SMURF2
Outputs: p-T-2S-SMAD2,3:SMAD4:SMURF2
Takes place in: nucleoplasm
Where:
  p-T-2S-SMAD2,3:SMAD4:SMURF2 = complex of p-T,2S-SMAD2,3:SMAD4, SMURF2
Evidence (PubMed): 22045334
Follows, from another pathway: Phosphorylation of SMAD2 and SMAD3 linker regions by CDK8 or CDK9 (in SMAD2/SMAD3:SMAD4 heterotrimer regulates transcription)
Followed by: step 25

Step 25. SMURF2 monoubiquitinates SMAD3
SMURF2 monoubiquitinates SMAD3 on lysine residues in the MH2 domain. Lysines K333 and K378 are likely the major sites for monoubiquitination. Lysine K409 is also monoubiquitinated, and possibly lysine K341. Since lysines K333 and K378 are predicted to stabilize the interaction of SMAD3 with SMAD4, monoubiquitination of these lysine residues is expected to disrupt SMAD2/3:SMAD4 heterotrimer. SMURF2-mediated disruption of endogenous Smad2/3:Smad4 heterotrimers was demonstrated in mouse embryonic fibroblasts. SMURF2 also ubiquitinates SMAD2 phosphorylated in the linker region, but loss of Smurf2 has less impact on Smad2 ubiquitination than on Smad3 in vivo.
Inputs: 6 Ubiquitin + p-T-2S-SMAD2,3:SMAD4:SMURF2
Outputs: 3 SMAD4 + SMURF2 + 3 Ub,p-T,S-SMAD2/3
Takes place in: nucleoplasm
Catalyst: p-T-2S-SMAD2,3:SMAD4:SMURF2, ubiquitin-protein transferase activity (active unit: SMURF2) (EC 6.3.2.19)
Where:
  Ub,p-T,S-SMAD2/3 = any of Ub,p-T179,S423,S425-SMAD3, Ub,p-T,2S-SMAD2
  Ub,p-T179,S423,S425-SMAD3: with O-phospho-L-serine at 423, O-phospho-L-serine at 425, O-phospho-L-threonine at 179, ubiquitinylated lysine
  Ub,p-T,2S-SMAD2: with O-phospho-L-serine at 465, O-phospho-L-serine at 467, O-phospho-L-threonine at 220, ubiquitinylated lysine
Evidence (PubMed): 22045334

Step 26. STAT1 stimulates SMAD7 gene transcription
Interferon gamma (IFNG), in a JAK1- and STAT1-dependent manner, transiently inhibits TGF-beta signaling by stimulating transcription of SMAD7, an inhibitor of TGF-beta receptor complex-mediated activation of SMAD2 and SMAD3 (Ulloa et al. 1999). IFNG-induced, JAK1- and STAT1- mediated upregulation was shown in human cells of fibroblast origin (U4A fibrosarcoma cell line) (Ulloa et al. 1999; Weng et al. 2007), leukocyte origin (U937 monocytic leukemia cell line) (Ulloa et al. 1999), keratinocyte origin (A431 epidermoid carcinoma cell line) (Ulloa et al. 1999), human bronchoepithelial cells (HBECs) (Wen et al. 2004), human gastric carcinoma cells (GCTM-1 cell line) (Kuga et al. 2003), and rat hepatic stellate cells (Weng et al. 2007). Direct binding of STAT1 to the SMAD7 gene promoter has not been demonstrated. IFNG-mediated attenuation of TGF-beta signaling may be involved in IFNG-mediated reduction of pulmonary (Wen et al. 2004) and hepatic (Weng et al. 2007) fibrosis.
In addition to IFN-gamma-mediated downregulation of TGF-beta signaling through induction of SMAD7 expression and interference of IFN-gamma signaling with expression of TGF-beta-activated collagen genes through IFN-gamma-activated transcription factor YBX1 (Dooley et al. 2006), the interplay between IFN-gamma signaling on TGF-beta signaling involves several other mechanisms of crosstalk that are currently not annotated. Some of these mechanisms are antagonistic, while other are synergistic, which appears to be context dependent. In human bronchoepithelial cells, IFNG reduces release of TGFB2, which is stimulated by TGFB1, TGFB3, IL1B, PDGF and IL4 (Wen et al. 2004). In human CD8+ T-cells, TGF-beta signaling induces expression of microRNAs that target the 3’UTR of IFNG mRNA, leading to attenuation of IFNG levels (Chandran et al. 2014). Similarly, TGF-beta limits the activation of human natural killer (NK) cells and reduces the amount of IFN-gamma produced by NK cells (Naganuma et al. 1996, Meadows et al. 2006). In B cells and other antigen-presenting cells, TGF-beta inhibits IFN-gamma-mediated, STAT1-dependent transcription of class II transactivator (CIITA), required for constitutive and IFN-gamma inducible expression of class II MHC genes (Nandan and Reiner 1997, Piskurich et al. 1998, Piskurich et al. 1999). In mouse B cells, IFN-gamma inhibits TGFB1-induced IgA secretion (Park et al. 2010). In vascular smooth muscle cells, TGF-beta and IFN-gamma antagonistically regulate expression of splice variants of the RFXANK (RFXB) gene that have opposing effects on the recruitment of HDAC2 to the collagen gene COL1A2 (Fang et al. 2009). In regulatory T cells, IFNG amplifies TGF-beta-induced expression of the FOXP3 gene, a master regulator of development and function of regulatory T cells (Ouaked et al. 2009). In human corneal stromal fibroblasts, IFN-gamma induces expression of higher affinity TGF-beta receptors, which is proposed to enhance corneal immunoseclusion in order to maintain corneal optical transparency (Abrahamian et al. 1994). In human retinal pigment epithelium, IFN-gamma increases TGFB1 mRNA levels, but reduces TGFB2 mRNA levels (Nagineni et al. 2007).
Inputs: SMAD7 gene
Outputs: SMAD7
Takes place in: nucleoplasm
Activated by: p-STAT1 homodimer
Where:
  p-STAT1 homodimer = complex of 2 p-STAT1-alpha {O4'-phospho-L-tyrosine at 701, O-phospho-L-serine at 727}
Evidence (PubMed): 25030422, 14586410, 17013806, 19124747, 17125875, 9420430, 19465385, 9551976, 9858567, 8194369, 14722222, 16644489, 10067896, 20016942, 9013947
Follows, from another pathway: Translocation of STAT1 dimer to nucleus (in Interferon gamma signaling)
Followed by: step 27
Leads on, in another pathway, to: RNF111 binds SMAD7 (in SMAD2/SMAD3:SMAD4 heterotrimer regulates transcription)

Step 27. SMAD7 binds SERPINE1 gene promoter
SMAD7 can bind the SERPINE1 (PAI-1) gene promoter (and probably other TGF-beta-responsive promoters) and inhibit PAI-1 expression by competing with SMAD2,3:SMAD4 binding (Zhang et al. 2007).
Inputs: SMAD7 + SERPINE1 gene
Outputs: SMAD7:SERPINE1 gene
Takes place in: nucleoplasm
Where:
  SMAD7:SERPINE1 gene = complex of SERPINE1 gene, SMAD7
Evidence (PubMed): 17438144
Leads on, in another pathway, to: WWTR1:p-2S-SMAD2,3:SMAD4 binds SERPINE1 gene promoter (in SMAD2/SMAD3:SMAD4 heterotrimer regulates transcription)

Members (31): ATP1B4, HDAC1, MAPK1, MAPK3, NCOR1, NCOR2, NEDD4L, PARP1, PPM1A, RNF111, RPS27A, SERPINE1, SKI, SKIL, SMAD2, SMAD3, SMAD4, SMAD7, SMURF2, SNW1, STAT1, TGIF1, TGIF2, TRIM33, UBA52, UBB, UBC, UBE2D1, UBE2D3, USP9X, WWTR1